Operon: rpoY to rnjA operon
Species: Bacillus subtilis 168
Database: SubtiWiki

Genes in order:
1. rpoY (BSU_14540): epsilon subunit of RNA polymerase
2. rnjA (BSU_14530): RNase J1

Sigma factor: sigA
